sintGEM: beta-Alanine metabolism
Organism: Sungouiella intermedia
18 reactions and 9 genes.

- acetaldehyde + H2O + NADP(+) => acetate + 2 H+ + NADPH in the cytoplasm. aldehyde dehydrogenase (acetaldehyde, NADP) (EC 1.2.1.4), encoded by YER073W [Seq_3997]. PMID 15256563.
- acetaldehyde + H2O + NAD => acetate + 2 H+ + NADH in the mitochondrion. aldehyde dehydrogenase (acetylaldehyde, NAD) (EC 1.2.1.5), encoded by YER073W [Seq_3997]. PMID 15256563.
- acetaldehyde + H2O + NADP(+) => acetate + 2 H+ + NADPH in the mitochondrion. aldehyde dehydrogenase (acetylaldehyde, NADP) (EC 1.2.1.5), encoded by YER073W [Seq_3997]. PMID 15256563.
- H2O + indol-3-ylacetaldehyde + NAD => 2 H+ + indole-3-acetate + NADH in the mitochondrion. aldehyde dehydrogenase (indole-3-acetaldehyde, NAD) (EC 1.2.1.5), encoded by YER073W [Seq_3997].
- H2O + indol-3-ylacetaldehyde + NADP(+) => 2 H+ + indole-3-acetate + NADPH in the cytoplasm. aldehyde dehydrogenase (indole-3-acetaldehyde, NADP) (EC 1.2.1.4), encoded by YER073W [Seq_3997].
- H2O + indol-3-ylacetaldehyde + NADP(+) => 2 H+ + indole-3-acetate + NADPH in the mitochondrion. aldehyde dehydrogenase (indole-3-acetaldehyde, NADP) (EC 1.2.1.5), encoded by YER073W [Seq_3997]. PMID 9675847.
- H2O + NAD + phenylacetaldehyde => 2 H+ + NADH + phenylacetic acid in the cytoplasm. aldehyde dehydrogenase (phenylacetaldehyde, NAD) (EC 1.2.1.3), encoded by YMR170C [Seq_3263]. PMID 8801420.
- 4-aminobutanal + H2O + NAD => gamma-aminobutyrate + 2 H+ + NADH in the mitochondrion. Aminobutyraldehyde dehydrogenase (EC 1.2.1.5), encoded by YER073W [Seq_3997].
- H2O + N(1)-acetylspermine + oxygen => 3-aminopropanal + hydrogen peroxide + N(1)-acetylspermidine in the cytoplasm. poylamine oxidase (EC 1.5.3.17), encoded by YMR020W [Seq_2030]. PMID 12670477.
- 3-aminopropanal + H2O + NAD => beta-alanine + 2 H+ + NADH in the cytoplasm. aldehyde dehydrogenase (3-aminopropanal, NAD) (EC 1.2.1.3), encoded by YMR110C [Seq_5250] or YMR170C [Seq_3263]. PMID 12586697.
- (R)-pantoate + ATP + beta-alanine => (R)-pantothenate + AMP + diphosphate + H+ in the cytoplasm. pantothenate synthase (EC 6.3.2.1), encoded by YER013W [Seq_1967] or YER013W [Seq_2433] or YER013W [Seq_4474] or YER013W [Seq_782] or YER013W [Seq_980].
- H2O + N(1)-acetylspermidine + oxygen => 3-aminopropanal + hydrogen peroxide + N-acetylputrescine in the cytoplasm. polyamine oxidase (EC 1.5.3.17), encoded by YMR020W [Seq_2030]. PMID 12670477.
- putrescine + S-adenosylmethioninamine => 5'-S-methyl-5'-thioadenosine + H+ + spermidine in the cytoplasm. spermidine synthase (EC 2.5.1.16), encoded by YPR069C [Seq_2877].
- S-adenosylmethioninamine + spermidine => 5'-S-methyl-5'-thioadenosine + H+ + spermine in the cytoplasm. spermine synthase (EC 2.5.1.22), encoded by YLR146C [Seq_1266].
- H2O + oxygen + spermine => 3-aminopropanal + hydrogen peroxide + spermidine in the cytoplasm. poylamine oxidase (EC 1.5.3.17), encoded by YMR020W [Seq_2030]. PMID 12670477.
- acetaldehyde + H2O + NAD => acetate + H+ + NADH in the cytoplasm. acetaldehyde dehydrogenase (EC 1.2.1.3), encoded by YMR110C [Seq_5250] or YMR170C [Seq_3263] or YER073W [Seq_3997].
- 2-oxoglutarate + gamma-aminobutyrate => L-glutamate + succinic semialdehyde in the cytoplasm. 4-aminobutyrate transaminase (EC 2.6.1.19), encoded by YGR019W [Seq_3452] or YGR019W [Seq_3632]. PMID 10590462.
- H+ + L-glutamate => CO2 + gamma-aminobutyrate in the cytoplasm. glutamate decarboxylase (EC 4.1.1.15), encoded by YMR250W [Seq_783]. PMID 11031268.

Genes: YGR019W, YMR110C, YMR170C, YER073W, YMR250W, YER013W, YMR020W, YPR069C, YLR146C